Pyruvaldehyde
Organism: Homo sapiens

Receptors in cell-cell communication lists:
- TRPA1 (Transient receptor potential cation channel subfamily A member 1): listed by MEBOCOST; metabolite receptor; channel